Left side:
- succinate [succinate(2−)] (outside): CHEBI:30031; formula C4H4O4, charge -2; SMILES O=C([O-])CCC(=O)[O-]
- 3 x Na(+) [sodium(1+)] (outside): CHEBI:29101; formula Na, charge 1; SMILES [Na+]
Right side:
- succinate [succinate(2−)] (inside): CHEBI:30031; formula C4H4O4, charge -2; SMILES O=C([O-])CCC(=O)[O-]
- 3 x Na(+) [sodium(1+)] (inside): CHEBI:29101; formula Na, charge 1; SMILES [Na+]
Reaction SMILES (left to right): O=C([O-])CCC(=O)[O-].[Na+].[Na+].[Na+]>>O=C([O-])CCC(=O)[O-].[Na+].[Na+].[Na+]
Status: approved, transport across a membrane, chemically balanced.

Enzymes curated in Swiss-Prot (7 proteins, 4 organisms):
- Homo sapiens (Human): SLC13A2, Solute carrier family 13 member 2 (Q13183; experimental; PMID:10894787, PMID:8967342, PMID:9668069); SLC13A3, Na(+)/dicarboxylate cotransporter 3 (Q8WWT9; experimental; PMID:10794676, PMID:10992006, PMID:15561973, PMID:17356845, PMID:17426067, PMID:24247155, PMID:30635937, PMID:39622972)
- Mus musculus (Mouse): Slc13a3, Na(+)/dicarboxylate cotransporter 3 (Q91Y63; experimental; PMID:11287335); Slc13a2, Solute carrier family 13 member 2 (Q9ES88; experimental; PMID:10966927)
- Oryctolagus cuniculus (Rabbit): SLC13A2, Solute carrier family 13 member 2 (Q28615; experimental; PMID:28731330, PMID:7890707)
- Rattus norvegicus (Rat): Slc13a2, Solute carrier family 13 member 2 (P70545; experimental; PMID:9694847, PMID:9691021); Slc13a3, Na(+)/dicarboxylate cotransporter 3 (Q9Z0Z5; experimental; PMID:10207168, PMID:10794676, PMID:10992006, PMID:12177002, PMID:9920886)

Literature: PMID:17356845, PMID:10794676, PMID:10894787, PMID:15561973

These participants make up RHEA:71919: succinate(out) + 3 Na(+)(out) = succinate(in) + 3 Na(+)(in)
Cross-references: Reactome R-HSA-433101.2
